Organism: Homo sapiens
Location: Cell membrane; Single-pass type I membrane protein
General function: Involved in calcium ion binding
Specific function: Potential calcium-dependent cell-adhesion protein. May be involved in the establishment and maintenance of specific neuronal connections in the brain
Domains: Cadherin (PF00028), Cadherin_2 (PF08266)

## Associated metabolites
Calcium

## Gene Ontology
Component: cell part; membrane; plasma membrane
Function: ion binding; cation binding; metal ion binding; binding; calcium ion binding
Process: cellular process; cell adhesion; cell-cell adhesion; homophilic cell adhesion

## References
PMID 15489334, PMID 10380929

Protein: Protocadherin gamma-A6 (gene PCDHGA6, UniProt Q9Y5G7, HMDBP07915, locus 5q31); also called PCDH-gamma-A6